Phosphatidylcholine biosynthesis in Clavispora lusitaniae (strain ATCC 42720) (Yeast) (Candida lusitaniae)

Class: Phospholipid metabolism

Member: Phosphatidylethanolamine N-methyltransferase, gene CHO2, UniProt C4Y206, EC 2.1.1.17
  a 1,2-diacyl-sn-glycero-3-phosphoethanolamine + S-adenosyl-L-methionine = a 1,2-diacyl-sn-glycero-3-phospho-N-methylethanolamine + S-adenosyl-L-homocysteine + H(+) [RHEA:11164]
  Location: Endoplasmic reticulum membrane; Multi-pass membrane protein
  Function: Catalyzes the first step of the methylation pathway of phosphatidylcholine biosynthesis, the SAM-dependent methylation of phosphatidylethanolamine (PE) to phosphatidylmonomethylethanolamine (PMME).
  Evidence for the pathway: by sequence model
